Glycolysis in Eimeria tenella (Coccidian parasite)

Class: Carbohydrate degradation

Sub-pathway: pyruvate from D-glyceraldehyde 3-phosphate
Step 4 of 5: Enolase, gene ENO, UniProt Q967Y8, EC 4.2.1.11
  (2R)-2-phosphoglycerate = phosphoenolpyruvate + H2O [RHEA:10164]
  Cofactors: Mg(2+)
  Location: Cytoplasm
Step 5 of 5: Pyruvate kinase, gene PYK, UniProt O44006, EC 2.7.1.40
  pyruvate + ATP = phosphoenolpyruvate + ADP + H(+) [RHEA:18157]
  Cofactors: Mg(2+), K(+)
